# ribonucleoside diphosphate reductase 1

Organism: Escherichia coli K-12

## Subunits
Anaerobic ribonucleoside-triphosphate reductase (nrdD, UniProt P28903), 2 copies, EC 1.17.4.2. Involved in catalytic activity. 2'-deoxyribonucleoside triphosphate + thioredoxin disulfide + H(2)O = ribonucleoside triphosphate + thioredoxin.
Ribonucleoside-diphosphate reductase 1 subunit beta (nrdB, UniProt P69924), 2 copies, EC 1.17.4.1. Involved in oxidoreductase activity. Provides the precursors necessary for DNA synthesis. Catalyzes the biosynthesis of deoxyribonucleotides from the corresponding ribonucleotides. R2 contains the tyrosyl radical required for catalysis.

## Reactions catalysed
Guanosine diphosphate + reduced thioredoxin => oxidized thioredoxin  + Water + dGDP
Adenosine diphosphate + reduced thioredoxin <=> Water + oxidized thioredoxin  + dADP
Uridine 5'-diphosphate + reduced thioredoxin => oxidized thioredoxin  + Water + dUDP